Transcription factor: TFE3 (transcription factor binding to IGHM enhancer 3)
Organism: Homo sapiens
Source: CollecTRI
Content: signed transcription factor to target gene interactions collected from curated and text-mined resources

Activated targets (16):
- ACP5 (acid phosphatase 5, tartrate resistant): ExTRI, GOA; PMID 11818452, 21209915
- ASAH1 (N-acylsphingosine amidohydrolase 1): GOA; PMID 21209915
- BEST1 (bestrophin 1): ExTRI, NTNU curated; PMID 17085443
- CD40LG (CD40 ligand): ExTRI, GEREDB; PMID 16936731
- CDH1 (cadherin 1): ExTRI, GEREDB; PMID 15994295
- CYP17A1 (cytochrome P450 family 17 subfamily A member 1): ExTRI, NTNU curated; PMID 23288701
- DCT (dopachrome tautomerase): ExTRI, NTNU curated; PMID 12032083
- FNIP2 (folliculin interacting protein 2): GOA; PMID 21209915
- GPNMB (glycoprotein nmb): ExTRI, GOA; PMID 21209915
- MYH9 (myosin heavy chain 9): SIGNOR; PMID 11467950
- SERPINE1 (serpin family E member 1): ExTRI, NTNU curated; PMID 10636910, 12551947, 9765209
- SP1 (Sp1 transcription factor): GEREDB; PMID 7657162
- SULT1C2 (sulfotransferase family 1C member 2): GOA; PMID 21209915
- TGFB1 (transforming growth factor beta 1): CytReg, ExTRI; PMID 20713358, 21389977
- TYR (tyrosinase): GEREDB; PMID 10707962
- UPP1 (uridine phosphorylase 1): ExTRI, NTNU curated; PMID 23288701

Repressed targets (1):
- TXNIP (thioredoxin interacting protein): ExTRI, NTNU curated; PMID 24037087

Targets with no sign in the literature, counted as activated by default (20):
- ASPSCR1 (ASPSCR1 tether for SLC2A4, UBX domain containing): ExTRI; PMID 23288701
- CD40 (CD40 molecule): ExTRI; PMID 11818452, 14962802
- COL1A2 (collagen type I alpha 2 chain): ExTRI; PMID 20713358
- CTSK (cathepsin K): ExTRI, NTNU curated; PMID 11331755
- ERF (ETS2 repressor factor): ExTRI; PMID 9765209
- FLCN (folliculin): ExTRI; PMID 21209915
- GCK (glucokinase): ExTRI; PMID 23269357
- IRS2 (insulin receptor substrate 2): ExTRI, GEREDB; PMID 17279346, 23885019
- KHDRBS1 (KH RNA binding domain containing, signal transduction associated 1): ExTRI; PMID 12748276
- LAMC1 (laminin subunit gamma 1): ExTRI; PMID 11801598
- MAFB (MAF bZIP transcription factor B): ExTRI; PMID 19332055
- MET (MET proto-oncogene, receptor tyrosine kinase): ExTRI; PMID 17283122
- MYOG (myogenin): ExTRI; PMID 23211595
- PKLR (pyruvate kinase L/R): ExTRI; PMID 9699482
- PNPLA2 (patatin like domain 2, triacylglycerol lipase): ExTRI; PMID 23885019
- SGPL1 (sphingosine-1-phosphate lyase 1): ExTRI; PMID 9721210
- SLC34A1 (solute carrier family 34 member 1): ExTRI, GEREDB; PMID 10497181, 11473618
- SMAD7 (SMAD family member 7): ExTRI, NTNU curated; PMID 10973944
- TFE3 (transcription factor binding to IGHM enhancer 3): ExTRI; PMID 11313942, 21209915, 23288701
- VEGFA (vascular endothelial growth factor A): ExTRI, NTNU curated; PMID 22419845
